Amiloride-sensitive cation channel 5 (gene ACCN5, UniProt Q9NY37, HMDBP09056, locus 4q31.3-q32); also called HINaC, Human intestine Na(+) channel

Organism: Homo sapiens
Location: Cell membrane; Multi-pass membrane protein
General function: Involved in sodium channel activity
Specific function: Cation channel that gives rise to very low constitutive currents in the absence of activation. The activated channel exhibits selectivity for sodium, and is inhibited by amiloride
Domains: ASC (PF00858)

Associated metabolites
Sodium

Gene Ontology
Component: cell part; membrane
Function: transporter activity; sodium channel activity; cation channel activity; ion channel activity; ion transmembrane transporter activity; substrate-specific transmembrane transporter activity; transmembrane transporter activity
Process: cation transport; ion transport; monovalent inorganic cation transport; sodium ion transport; transport; establishment of localization

References
PMID 10767424